Organism: Yersinia pseudotuberculosis serotype O:1b (strain IP 31758)

Sub-pathway: 5-aminolevulinate from L-glutamyl-tRNA(Glu)
Step 1 of 2: Glutamyl-tRNA reductase, gene hemA (YpsIP31758_2067), UniProt A7FIG2, EC 1.2.1.70
  (S)-4-amino-5-oxopentanoate + tRNA(Glu) + NADP(+) = L-glutamyl-tRNA(Glu) + NADPH + H(+) [RHEA:12344]
  Evidence for the pathway: by sequence model
Step 2 of 2: Glutamate-1-semialdehyde 2,1-aminomutase, gene hemL (YpsIP31758_3330), UniProt A7FM09, EC 5.4.3.8
  (S)-4-amino-5-oxopentanoate = 5-aminolevulinate [RHEA:14265]
  Cofactors: pyridoxal 5'-phosphate
  Location: Cytoplasm
  Evidence for the pathway: by sequence model

Sub-pathway: coproporphyrinogen-III from 5-aminolevulinate
Step 2 of 4: Porphobilinogen deaminase, gene hemC (YpsIP31758_0198), UniProt A7FD67, EC 2.5.1.61
  4 porphobilinogen + H2O = hydroxymethylbilane + 4 NH4(+) [RHEA:13185]
  Cofactors: dipyrromethane
  Function: Tetrapolymerization of the monopyrrole PBG into the hydroxymethylbilane pre-uroporphyrinogen in several discrete steps.
  Evidence for the pathway: by sequence model
Step 4 of 4: Uroporphyrinogen decarboxylase, gene hemE (YpsIP31758_3849), UniProt A7FNH2, EC 4.1.1.37
  uroporphyrinogen III + 4 H(+) = coproporphyrinogen III + 4 CO2 [RHEA:19865]
  Location: Cytoplasm
  Function: Catalyzes the decarboxylation of four acetate groups of uroporphyrinogen-III to yield coproporphyrinogen-III.
  Evidence for the pathway: by sequence model

Sub-pathway: protoporphyrinogen-IX from coproporphyrinogen-III (O2 route)
Step 1 of 1: Oxygen-dependent coproporphyrinogen-III oxidase, gene hemF (YpsIP31758_1280), UniProt A7FG82, EC 1.3.3.3
  coproporphyrinogen III + O2 + 2 H(+) = protoporphyrinogen IX + 2 CO2 + 2 H2O [RHEA:18257]
  Cofactors: a divalent metal cation
  Location: Cytoplasm
  Evidence for the pathway: by sequence model

Pathway: protoporphyrin-IX biosynthesis (porphyrin-containing compound metabolism) in Yersinia pseudotuberculosis serotype O:1b (strain IP 31758).
